Class: G protein-coupled receptor

Ligands:
1. Endogenous: α-CGRP [Calca|Calca] (agonist, full agonist; pIC50 7.3-7.6; mouse; PMID 14609735)
2. Endogenous: α-CGRP [Calca|Calca] (agonist, full agonist; pIC50 7.7; rat; PMID 10854696)
3. Endogenous: α-CGRP [CALCA] (agonist, full agonist; pKi 6.5-6.8; human; PMID 11693189, 10347248)
4. Endogenous: β-CGRP [Calcb] (agonist, full agonist; pIC50 7.7; rat; PMID 10854696)
5. Endogenous: β-CGRP [CALCB] (agonist, full agonist; pIC50 7.0-7.5; human; PMID 11693189, 10347248)
6. Endogenous: adrenomedullin [ADM] (agonist, full agonist; pKi 8.3-9.0; human; PMID 11693189, 10347248)
7. Endogenous: adrenomedullin [Adm] (agonist, full agonist; pIC50 8.2; rat; PMID 10854696)
8. Endogenous: adrenomedullin 2/intermedin [ADM2] (agonist, full agonist; pEC50 8.9-10.1; human; PMID 29059473)
9. [125I]adrenomedullin (agonist, full agonist; pKd 9.0-10.0; human)
10. adrenomedullin [Adm] (agonist, full agonist; pIC50 8.2; mouse; PMID 14609735)
11. α-CGRP-(8-37) (human) (antagonist; pKi 6.5; human; PMID 11693189, 10347248)
12. α-CGRP-(8-37) (rat) (antagonist; pIC50 8.2; mouse; PMID 14609735)
13. α-CGRP-(8-37) (rat) (antagonist; pIC50 8.4; rat; PMID 10854696)
14. adrenomedullin-(20-50) (rat) (antagonist; pIC50 7.8; rat; PMID 10854696)
15. adrenomedullin-(20-50) (rat) (antagonist; pIC50 7.3-7.4; mouse; PMID 14609735)
16. adrenomedullin-(22-52) (human) (antagonist; pKi 6.5-6.8; human; PMID 11693189, 10347248)
17. adrenomedullin-(22-52) (human) (antagonist; human)
18. compound 8 [Avgoustou et al., 2020] (antagonist; pIC50 9.2; human)

Rank order of potency: adrenomedullin ≥ adrenomedullin 2/intermedin ≥ α-CGRP, β-CGRP > amylin (Human)
Rank order of potency: adrenomedullin ≥ adrenomedullin 2/intermedin ≥ α-CGRP, β-CGRP > amylin (Mouse)
Rank order of potency: adrenomedullin ≥ adrenomedullin 2/intermedin ≥ α-CGRP, β-CGRP > amylin (None)
Rank order of potency: adrenomedullin ≥ adrenomedullin 2/intermedin ≥ α-CGRP, β-CGRP > amylin (Rat)

Target: AM2 receptor
Family: Calcitonin receptors
Subunits: RAMP3|calcitonin receptor-like receptor